Golgi fragmentation
Signalling relations curated in SPIKE. Organism: Homo sapiens.

Upstream: GORASP1 inhibits (-) Golgi fragmentation [Barr 1997, PMID 9346242]
Upstream: GOLGA3 inhibits (-) Golgi fragmentation [Barr 1997, PMID 9346242]